ZW10
Organism: Homo sapiens

Complexes listed under this subunit:
1. RZZ complex: ZW10, ZWINT, KNTC1, ZWILCH [SIGNOR]
2. KNTC1-ZW10-ZWILCH complex: ZW10 x2, KNTC1 x2, ZWILCH x2 [CFinder, CORUM, Compleat, ComplexPortal, KEGG-MEDICUS, PDB; PMID 15824131, 14755292, 25849506, 28320825; PDB:7qpg]